Regulon: Rex1 regulon
Organism: Thermotoga sp. RQ2
Source: RegPrecise 3
Regulator type: Transcription factor
Regulation mode: repressor
Size: 7 genes in 1 operons
Method: comparative genomics reconstruction; positions are relative to the first gene's start codon
Biological process: Energy metabolism
Effector: NADH
Regulator family: Rex
Regulator locus tag: TRQ2_1320
Regulog: Rex1 - Thermotogales

Regulated operons:
- TM1420-TM1421-TM1423-hydC-hydB-hydA-rex1. Site: TTGTGAAGTAGGTAACAA at -101 (score 6.6). Genes: TM1420 (TRQ2_1314): Fe-hydrogenase, thioredoxin subunit, 2Fe-2S cluster binding protein; TM1421 (TRQ2_1315): Fe-hydrogenase, 2Fe-2S iron-sulfur cluster binding protein; TM1423 (TRQ2_1316): predicted protein serine/threonine phosphatase; hydC (TRQ2_1317): Fe-hydrogenase, gamma subunit, FeS cluster containing; hydB (TRQ2_1318): Fe-hydrogenase, beta subunit, FeS cluster, FMN, NAD(P)H dehydrogenase activity; hydA (TRQ2_1319): Fe-hydrogenase, alpha subunit, FeS cluster, hydrogenase activity; rex1 (TRQ2_1320): Redox sensitive transcriptional regulator paralog, Rex family.
